Glu-P-2
Bos taurus, Comparative Toxicogenomics Database, MeSH C023847

Glu-P-2 results in decreased activity of protein:
- PARP1 (PMID 17072025)
